Pathway figure: Traditional Chinese medicine for colorectal cancer treatment: potential targets and mechanisms of action
Paper: Traditional Chinese medicine for colorectal cancer treatment: potential targets and mechanisms of action. Jin-Fang Chen, et al. Chin Med. 2023;18:14. PMC9923939, F3
Automatic matches of the figure's words to Homo sapiens gene names (unchecked): TNF, RAF1, FAS, TRADD, DAXX, TRAF2
Automatic matches of the figure's words to Mus musculus gene names (unchecked): Fasl, Tnf, ras, Raf1, Fas, Tradd, Egf, Daxx, Traf2

Caption: The active compounds of TCM and the Chinese herb formula act on the MAPK signaling pathway. YQFS Yi-Qi-Fu-Sheng, QZC Qizhen capsule, GJD Geijigajakyak decoction. The figure was created by Figdraw (https://www.figdraw.com/static/index.html#/)
